N-Benzylformamide (cpd11229) in ModelSEED biochemistry

formula C8H9NO, charge 0, mass 135.0; SMILES O=CNCc1ccccc1; InChIKey IIBOGKHTXBPGEI-UHFFFAOYSA-N

Synonyms: (E)-phenylacetaldehyde oxime; N-(phenylmethyl)formamide; benzyl formamide

KEGG C15561; MetaCyc CPD-13031, CPD-7268; ChEBI 41117

Formed in:
- (Z)-Phenylacetaldehyde oxime => N-Benzylformamide (rxn22371)
- H+ + N,N-Dihydroxy-L-phenylalanine => H2O + CO2 + N-Benzylformamide (rxn22372)
- 2 NADPH + 2 O2 + L-Phenylalanine + 2 H+ => 3 H2O + 2 NADP + CO2 + N-Benzylformamide (rxn23961, EC 1.14.13.124)
- 2 O2 + L-Phenylalanine + 2 Reduced flavin <=> 3 H2O + CO2 + 2 H+ + N-Benzylformamide + 2 Flavin (rxn45467, EC 1.14.14.40)
Consumed in:
- H2O + N-Benzylformamide => Formate + Benzylamine (rxn05055, EC 3.5.1.91)
- O2 + N-Benzylformamide + Reduced flavin <=> 2 H2O + H+ + Mandelonitrile + Flavin (rxn42144, EC 1.14.14.44)
- O2 + N-Benzylformamide + Reduced flavin <=> H2O + H+ + Flavin + 2-phenylacetonitrile oxide (rxn42286)
- O2 + GSH + N-Benzylformamide + Reduced flavin <=> 2 H2O + H+ + Flavin + S-[(Z)-Phenylacetohydroximoyl]-L-glutathione (rxn46004)